IL23R (interleukin 23 receptor)
Signalling relations curated in SPIKE. Organism: Homo sapiens.

Member of: Cytokine receptors (family); IL23R (complex)